One subsystem of Published model iRS605_fixed, a genome-scale metabolic model of an organism that the file does not name: 26 reactions.
The model file names no subsystems; reactions are grouped by the subsystem or pathway that their identifiers have in BiGG, VMH, KEGG or MetaCyc, so a group may be only a fragment of its pathway.

reaction | equation | compartment | EC | gene rule | PMID
acetaldehyde reversible transport | Acetaldehyde [extracellular space] <-> Acetaldehyde [cytosol] | several | - | - | -
L-arginine transport in via proton symport | L-Arginine [extracellular space] + H+ [extracellular space] -> L-Arginine [cytosol] + H+ [cytosol] | several | - | - | -
L-aspartate transport in via proton symport | L-Aspartate [extracellular space] + H+ [extracellular space] -> L-Aspartate [cytosol] + H+ [cytosol] | several | - | - | -
Cob(1)alamin transport via ABC system | ATP [cytosol] + Cob(I)alamin [extracellular space] + H2O [cytosol] -> ADP [cytosol] + Cob(I)alamin [cytosol] + H+ [cytosol] + Phosphate [cytosol] | several | 3.6.3.33 | - | -
CO2 transport out via diffusion | CO2 [extracellular space] <-> CO2 [cytosol] | several | - | - | -
deoxyadenosine transport in via proton symport | Deoxyadenosine [extracellular space] + H+ [extracellular space] -> Deoxyadenosine [cytosol] + H+ [cytosol] | several | - | - | -
deoxycytidine transport in via proton symport | Deoxycytidine [extracellular space] + H+ [extracellular space] -> Deoxycytidine [cytosol] + H+ [cytosol] | several | - | - | -
deoxyuridine transport in via proton symport | Deoxyuridine [extracellular space] + H+ [extracellular space] -> Deoxyuridine [cytosol] + H+ [cytosol] | several | - | - | -
D-fructose transport in via proton symport | D-Fructose [extracellular space] + H+ [extracellular space] -> D-Fructose [cytosol] + H+ [cytosol] | several | - | - | -
L-fucose transport via proton symport | L-Fucose [extracellular space] + H+ [extracellular space] <-> L-Fucose [cytosol] + H+ [cytosol] | several | - | - | -
glucarate transport in via proton symport | D-Glucarate [extracellular space] + H+ [extracellular space] -> D-Glucarate [cytosol] + H+ [cytosol] | several | - | - | -
D-glucose transport in via proton symport | D-Glucose [extracellular space] + H+ [extracellular space] -> D-Glucose [cytosol] + H+ [cytosol] | several | - | - | -
L-glutamate transport in/out via proton symporter | L-Glutamate [extracellular space] + H+ [extracellular space] <-> L-Glutamate [cytosol] + H+ [cytosol] | several | - | - | -
guanine transport in via proton symport | Guanine [extracellular space] + H+ [extracellular space] -> Guanine [cytosol] + H+ [cytosol] | several | - | - | -
hypoxanthine transport in via proton symport | H+ [extracellular space] + Hypoxanthine [extracellular space] -> H+ [cytosol] + Hypoxanthine [cytosol] | several | - | - | -
L-lysine transport out via proton antiport | H+ [extracellular space] + L-Lysine [cytosol] -> H+ [cytosol] + L-Lysine [extracellular space] | several | - | - | -
sodium transport out via proton antiport | H+ [extracellular space] + Sodium [cytosol] -> H+ [cytosol] + Sodium [extracellular space] | several | - | - | -
ammonium transport via diffusion | Ammonium [extracellular space] <-> Ammonium [cytosol] | several | - | - | -
O2 transport in via diffusion | O2 [extracellular space] <-> O2 [cytosol] | several | - | - | -
L-phenylalanine transport in/out via proton symport | H+ [extracellular space] + L-Phenylalanine [extracellular space] -> H+ [cytosol] + L-Phenylalanine [cytosol] | several | - | - | -
Na+/Proline-L symporter | Sodium [extracellular space] + L-Proline [extracellular space] -> Sodium [cytosol] + L-Proline [cytosol] | several | - | - | -
putrescine/ornithine antiporter | L-Ornithine [cytosol] + Putrescine [extracellular space] <-> L-Ornithine [extracellular space] + Putrescine [cytosol] | several | - | - | -
putrescine transport in via proton symport, reversible | H+ [extracellular space] + Putrescine [extracellular space] <-> H+ [cytosol] + Putrescine [cytosol] | several | - | - | -
ribose transport in via proton symporter | H+ [extracellular space] + D-Ribose [extracellular space] -> H+ [cytosol] + D-Ribose [cytosol] | several | - | - | - Closed in the default model.
spermidine transport out via proton antiport | H+ [extracellular space] + Spermidine [cytosol] -> H+ [cytosol] + Spermidine [extracellular space] | several | - | - | -
Urea transport via facilitate diffusion | Urea [extracellular space] <-> Urea [cytosol] | several | - | - | -

Subsystem: Transport, extracellular